Enhanced Expression of Human Epididymis Protein 4 (HE4) Reflecting Pro-Inflammatory Status Is Regulated by CFTR in Cystic Fibrosis Bronchial Epithelial Cells
Enhanced Expression of Human Epididymis Protein 4 (HE4) Reflecting Pro-Inflammatory Status Is Regulated by CFTR in Cystic Fibrosis Bronchial Epithelial Cells. Zsolt Bene, et al. Front Pharmacol. 2021;12:592184. PMC8160512, F8

Schematic figure about the model on the regulation of HE4 expression in CF via CFTR and pro-inflammatory signaling. There is an increased basal expression of HE4 with cytokines (e.g., IL-6) in lung epithelial cells of CF that is caused by CFTR dysfunction and external pro-inflammatory stimuli, e.g., TNF-α via the NF-κB pathway (A) Blocking the effect of TNF-α by BAY 11-7082 or using CFTR modulators (LUM/IVA or TEZ/IVA) can effectively reduce pro-inflammatory response in CFBE cells by suppressing the NF-κB pathway with a still unknown mechanism (dotted line) that prevents IL-6 and HE4 overexpression (B) Abbreviations: CFBE cell: cystic fibrosis bronchial epithelial cell, CFTR: cystic fibrosis transmembrane conductance regulator, TNF-α: tumor necrosis factor alpha, HE4: human epididymis protein 4, IL-6: interleukin-6, NF-κB: nuclear factor-kappa B.

Possible Homo sapiens genes, matched automatically to the figure's text: CFTR, IL6, LUM
